# Long-chain alcohol
KEGG compound C00339

[Properties]
* Formula: CH3OR

[Reactions]
* 2 Long-chain alcohol + Oxygen <=> 2 Long-chain aldehyde + 2 H2O (R00041, EC 1.1.3.20)
* Long-chain alcohol + H2O + 2 NAD+ <=> Long-chain carboxylate + 2 NADH + 2 H+ (R01998, EC 1.1.1.192)
* Acyl-CoA + Long-chain alcohol <=> CoA + Long-chain alcohol wax ester (R01999, EC 2.3.1.75)
* Wax ester + H2O <=> Long-chain alcohol + Long-chain carboxylate (R02042, EC 3.1.1.50)
* Acylglycerone phosphate + Long-chain alcohol <=> O-Alkylglycerone phosphate + Long-chain acid anion (R04311, EC 2.5.1.26)
* Long-chain acyl-CoA + 2 NADPH + 2 H+ <=> Long-chain alcohol + 2 NADP+ + CoA (R10104, EC 1.2.1.84)
* Long-chain acyl-CoA + Long-chain alcohol <=> CoA + Wax ester (R13459, EC 2.3.1.75)
* Long-chain acyl-CoA + 2 NADH + 2 H+ <=> Long-chain alcohol + 2 NAD+ + CoA (R13539, EC 1.2.1.108)

[Pathways]
* Cutin, suberine and wax biosynthesis (map00073)
* Biosynthesis of secondary metabolites (map01110)

[Comment]
* Generic compound in reaction hierarchy

[Cross-references]
* PubChem: 3632
* ChEBI: 17135
